Organism: Thermoplasma volcanium (strain ATCC 51530 / DSM 4299 / JCM 9571 / NBRC 15438 / GSS1)

Member: Probable GTP 3',8-cyclase, gene moaA (TV1080), UniProt Q979T0, EC 4.1.99.22
  GTP + AH2 + S-adenosyl-L-methionine = (8S)-3',8-cyclo-7,8-dihydroguanosine 5'-triphosphate + 5'-deoxyadenosine + L-methionine + A + H(+) [RHEA:49576]
  Cofactors: [4Fe-4S] cluster
  Evidence for the pathway: by sequence model
Member: Probable cyclic pyranopterin monophosphate synthase, gene moaC (TV0760), UniProt Q977Y1, EC 4.6.1.17
  (8S)-3',8-cyclo-7,8-dihydroguanosine 5'-triphosphate = cyclic pyranopterin phosphate + diphosphate [RHEA:49580]
  Function: Catalyzes the conversion of (8S)-3',8-cyclo-7,8-dihydroguanosine 5'-triphosphate to cyclic pyranopterin monophosphate (cPMP).
  Evidence for the pathway: by sequence model
Member: Molybdopterin synthase catalytic subunit, gene moaE (TV0086), UniProt Q97CL5, EC 2.8.1.12
  2 [molybdopterin-synthase sulfur-carrier protein]-C-terminal-Gly-aminoethanethioate + cyclic pyranopterin phosphate + H2O = molybdopterin + 2 [molybdopterin-synthase sulfur-carrier protein]-C-terminal Gly-Gly + 2 H(+) [RHEA:26333]

Pathway: molybdopterin biosynthesis (cofactor biosynthesis) in Thermoplasma volcanium (strain ATCC 51530 / DSM 4299 / JCM 9571 / NBRC 15438 / GSS1).
